AR-JUN complex
Homo sapiens, CORUM

Experiments have shown that the androgen receptor (AR) and JUN (c-Jun) each can inhibit the ability of the other to bind to its respective DNA-binding site in vitro.

Synonyms: AR-AP1 complex
Functions: nucleus; regulation of DNA-templated transcription; response to testosterone; cellular response to steroid hormone stimulus
Drugs: Using luciferase reporter gene experiments in LNCaP cells, it was shown that (the non-FDA approved drug) Metribolone (R1881) increases the activity of the AR-JUN complex (PMID: 9211894). Here, increasing amounts of JUN act as repressor on PSA promoter activity. In another study (PMID: 16732317), it was shown that in the presence of (the non-FDA approved drug) dihydrotestosterone (DHT), exogenous c-Jun enhances the transcriptional activity of endogenous androgen receptor (AR) in LNCaP cells.
Cell line: LNCaP cells
Purification: coimmunoprecipitation; electrophoretic mobility shift assay
Reference: PMID 9211894

Subunits (2):
- AR (androgen receptor): Androgen receptor
- JUN (Jun proto-oncogene, AP-1 transcription factor subunit): Transcription factor Jun
